EC 3.4.24.80: membrane-type matrix metalloproteinase-1

Other names: matrix metalloproteinase 14
Class: Hydrolases (EC 3.-.-.-) > Acting on peptide bonds (peptidases) (EC 3.4.-.-) > Metalloendopeptidases (EC 3.4.24.-)
Reaction catalysed:
- Endopeptidase activity. Activates progelatinase A by cleavage of the propeptide at 37-Asn-|-Leu-38. Other bonds hydrolyzed include 35-Gly-|-Ile-36 in the propeptide of collagenase 3, and 341-Asn-|-Phe-342, 441-Asp-|-Leu-442 and 354-Gln-|-Thr-355 in the aggrecan interglobular domain
Comments:
- Believed to play an important role in the activation of progelatinase A at cell surfaces.
- Belongs to peptidase family M10.
Cofactors recorded on its proteins: Zn(2+) (7), Ca(2+) (7)

Swiss-Prot proteins (7 in 7 organisms):
- Bos taurus (Bovine): MMP14 (Q9GLE4)
- Homo sapiens (Human): MMP14 (P50281)
- Mus musculus (Mouse): Mmp14 (P53690)
- Oryctolagus cuniculus (Rabbit): MMP14 (Q95220)
- Pongo abelii (Sumatran orangutan) (Pongo pygmaeus abelii): MMP14 (Q5RES1)
- Rattus norvegicus (Rat): Mmp14 (Q10739)
- Sus scrofa (Pig): MMP14 (Q9XT90)
